Pathway figure: Design, Synthesis and Biological Evaluation of [1,2,4]Triazolo[1,5-a]pyrimidine Indole Derivatives against Gastric Cancer Cells MGC-803 via the Suppression of ERK Signaling Pathway
Paper: Design, Synthesis and Biological Evaluation of [1,2,4]Triazolo[1,5-a]pyrimidine Indole Derivatives against Gastric Cancer Cells MGC-803 via the Suppression of ERK Signaling Pathway. Guang-Xi Yu, et al. Molecules. 2022 Aug;27(15):4996. PMC9370682, SF1
Possible Homo sapiens genes, matched automatically to the figure's text: H1-4, H1-5, H1-0, H1-6, H1-1, H1-7, H1-2, H1-8, H1-3

Caption: Synthesis of the target compounds H1–H18.
